MNXR183241: reaction in the MetaNetX namespace

Reaction: Ginkgolide A = (+)-copalyl diphosphate
Not balanced or not checked.
Compounds:
- Ginkgolide A (MNXM1363891; seedM:cpd04765), C20H24O9, charge 0, SMILES C[C@@H]1C(=O)O[C@H]2CC34[C@H]5C[C@@H](C(C)(C)C)C36[C@@H](OC(=O)[C@@H]6O)O[C@@]4(C(=O)O5)[C@]21O
- (+)-copalyl diphosphate (MNXM738940; chebi:58635), C20H33O7P2, charge -3, SMILES C=C1CC[C@H]2C(C)(C)CCC[C@]2(C)[C@H]1CC/C(C)=C/COP(=O)([O-])OP(=O)([O-])[O-]

The same reaction in each source database:
- ModelSEED rxn39899: Copalyl diphosphate = Ginkgolide A
